MNXR117080: cysteinylglycine-S-conjugate dipeptidase

Reaction: 2-(L-cystein-S-yl)-2-(1H-indol-3-yl)-acetonitrile (MNXM11868) + glycine (MNXM29) = 2-(glycyl-L-cystein-S-yl)-2-(1H-indol-3-yl)acetonitrile (MNXM11870) + H2O (WATER)
Mass and charge balanced.
Compounds:
- 2-(L-cystein-S-yl)-2-(1H-indol-3-yl)-acetonitrile (MNXM11868; chebi:79191), C13H13N3O2S, charge 0, SMILES N#CC(SC[C@H]([NH3+])C(=O)[O-])C1=CNC2=C1C=CC=C2
- glycine (MNXM29; chebi:57305), C2H5NO2, charge 0, SMILES [NH3+]CC(=O)[O-]
- 2-(glycyl-L-cystein-S-yl)-2-(1H-indol-3-yl)acetonitrile (MNXM11870; chebi:136832), C15H16N4O3S, charge 0, SMILES N#CC(SC[C@H]([NH3+])C(=O)NCC(=O)[O-])C1=CNC2=CC=CC=C21
- H2O (WATER; mnx:WATER), H2O, charge 0, SMILES [H]O[H]
EC numbers: 3.4.13.23 (cysteinylglycine-S-conjugate dipeptidase)

The same reaction in each source database:
- MetaCyc RXN-11665: (L-cysteinylglycin-S-yl)(1H-indol-3-yl)acetonitrile + H2O => 2-(cystein-S-yl)-2-(1H-indol-3-yl)-acetonitrile + glycine
- ModelSEED rxn43604: H2O + 2-amino-4-[(1-carboxy-2-{[cyano(1H-indol-3-yl)methyl]sulfanyl}ethyl)carbamoyl]butanoic acid = Glycine + 2-amino-3-{[cyano(1H-indol-3-yl)methyl]sulfanyl}propanoic acid
